Relations of Homo sapiens DSG3 in Comparative Toxicogenomics Database, through Pathway Commons
Pathway Commons computed the links between genes from records about chemicals. Many just mean that two genes share a chemical or a treatment in the cited papers.

DSG3 has its expression controlled by TGFB1 [PMID 30165855].
DSG3 is affected by (-)-epigallocatechin 3-gallate [PMID 20706672]; 17beta-estradiol [PMID 30165855, 36828454]; 2,3,7,8-tetrachlorodibenzodioxine [PMID 23152189]; Osajin [PMID 20706672]; Rosavin [PMID 20706672]; benzo[a]pyrene [PMID 27901495, 31255691, 32717239]; bisphenol A [PMID 20678512, 25181051]; butan-1-ol [PMID 29432896]; calcitriol [PMID 26485663]; chlorogenic acid [PMID 20706672]; dibenzo[a,l]pyrene [PMID 31255691]; ethyl methanesulfonate [PMID 23649840]; ethylparaben [PMID 37690743]; formaldehyde [PMID 23649840]; genistein [PMID 20706672]; methotrexate [PMID 24449571]; methyl methanesulfonate [PMID 23649840]; nickel atom [PMID 24768652, 25583101]; puerarin [PMID 20706672]; sodium arsenite [PMID 28595984, 34032870, 36209798]; triclosan [PMID 30510588].